Pathway figure: Main bacterial substrates (blue box) and detected metabolites (indicated by boxes) in whole mouth saliva
Paper: Salivary Factors that Maintain the Normal Oral Commensal Microflora. G.H. Carpenter. J Dent Res. 2020 Jun;99(6):644-649. PMC7536522, Figure 1

Caption: The main bacterial substrates (blue box) and detected metabolites (indicated by boxes) in whole mouth saliva. The thickness of arrows and boxes indicates relative abundance, dotted lines indicate possible connections. Under resting conditions between meals, the products of the citric acid cycle (indicated by *) are largely undetectable. Most metabolites indicate the breakdown of salivary glycoproteins as the main nutrient source, the amino acids yielding acetate and propionate, the N- and O-linked glycans leading to pyruvate via the Embden Meyerhof Parnas (EMP) pathway.
